EC 1.2.99.7: aldehyde dehydrogenase (FAD-independent) (BRENDA)
Reaction: an aldehyde + H2O + acceptor = a carboxylate + reduced acceptor
Class: Oxidoreductases > Acting on the aldehyde or oxo group of donors > With unknown physiological acceptors
Synonyms: aldehyde oxidase, aldehyde oxidoreductase, AOR, AORDd, BV-AIDH, DgAOR, MOP, MOP molybdenum-containing protein
KEGG pathways: Pyruvate metabolism

Hensgens, C.M.H.; Hagen, W.R.; Hansen, T.A. Purification and characterization of a benzylviologen-linked tungsten-containing aldehyde oxidoreductase from Desulfovibrio gigas (1995), J. Bacteriol., 177, 6195-6200.
Organisms: Megalodesulfovibrio gigas
Substrates and products: acetaldehyde + H2O + benzylviologen -> acetate + reduced benzylviologen (natural electron aceptor not yet known, the artificial electron acceptors benzylviologen, methylviologen, 2,3-bis-(2-methoxy-4-nitro-5-sulfophenyl) and 2,6-dichlorphenol-indophenol have relative activities of 100%, 19%, 5%, and 1.3%, respectively); benzaldehyde + H2O + benzylviologen -> benzoate + reduced benzylviologen (16% of activity with acetaldehyde); benzaldehyde + H2O + benzylviologen -> benzoate + reduced benzylviologen (93% of activity with acetaldehyde); butyraldehyde + H2O + benzylviologen -> butanoate + reduced benzylviologen (93% of activity with acetaldehyde); formaldehyde + H2O + benzylviologen -> formate + reduced benzylviologen (16% of activity with acetaldehyde); furfural + H2O + benzylviologen -> furfurate + reduced benzylviologen (77% of activity with acetaldehyde); glutaraldehyde + H2O + benzylviologen -> glutarate + reduced benzylviologen (20% of activity with acetaldehyde); glycoaldehyde + H2O + benzylviologen -> glycolate + reduced benzylviologen (23% of activity with acetaldehyde); hexanal + H2O + benzylviologen -> hexanoate + reduced benzylviologen (6% of activity with acetaldehyde); octanal + H2O + benzylviologen -> octanoate + reduced benzylviologen (93% of activity with acetaldehyde); p-anisaldehyde + H2O + benzylviologen -> p-anisic acid + reduced benzylviologen (5% of activity with acetaldehyde); pentanal + H2O + benzylviologen -> pentanoate + reduced benzylviologen (9% of activity with acetaldehyde); phenylacetaldehyde + H2O + benzylviologen -> phenylacetate + reduced benzylviologen (31% of activity with acetaldehyde); propionaldehyde + H2O + benzylviologen -> propionate + reduced benzylviologen (117% of activity with acetaldehyde); salicylaldehyde + H2O + benzylviologen -> salicylate + reduced benzylviologen (14% of activity with acetaldehyde)
Metals and ions: Iron (4.8 iron per subunit, probably a [Fe-4S]1+ cluster); K+ (10 mM, 50% activation); Tungsten (0.68 tungsten per subunit)
Inhibitors (-): arsenite (5 mM, complete inhibition); iodoacetate (5 mM, complete inhibition); KCN (5 mM, 64% inhibition); methanol (1 M, 62% inhibition)
KM: 0.55 mM for benzylviologen (30°C, pH 7.5); 10.8 mM for propionaldehyde (30°C, pH 7.5); 12.5 mM for acetaldehyde (30°C, pH 7.5); 20 mM for benzaldehyde (30°C, pH 7.5); 30.8 mM for furfural (30°C, pH 7.5)
Specific activity: 38.5 µmol/min/mg
Subunits: dimer (2 * 62000, SDS-PAGE)
Molecular weight: 62000 Da (2 * 62000, SDS-PAGE); 120000 Da (gelfiltration, Sephacryl S-300); 126000 Da (gel filtration, Superose 12 HR)
pH optimum: 8 (broad optimum)
Temperature range: 30-65 °C
Oxidation stability: exposure to air leads to inactivation
Purification: Q-Sepharose, Butyl-Sepharose, DEAE-memsep 1010
Names used: BV-AIDH

Turner, N.; Barata, B.; Bray, R.C.; Deistung, J.; Le Gall, J.; Moura, J.J.G. The molybdenum iron-sulphur protein from Desulfovibrio gigas as a form of aldehyde oxidase (1987), Biochem. J., 243, 755-761.
Organisms: Megalodesulfovibrio gigas
Substrates and products: acetaldehyde + H2O + 2,6-dichlorophenolindophenol -> acetate + reduced 2,6-dichlorophenolindophenol; propionaldehyde + H2O + 2,6-dichlorophenolindophenol -> propionate + reduced 2,6-dichlorophenolindophenol; salicylaldehyde + H2O + 2,6-dichlorophenolindophenol -> salicylate + reduced 2,6-dichlorophenolindophenol
Metals and ions: Iron (molybdenum iron-sulfur protein); Molybdenum (molybdenum iron-sulfur protein)
kcat: 0.007 s-1 for propionaldehyde (25°C, pH 8.2); 0.12 s-1 for acetaldehyde (25°C, pH 8.2); 0.25 s-1 for Salicylaldehyde (25°C, pH 8.2)

Uchida, H.; Kondo, D.; Yamashita, A.; Nagaosa, Y.; Sakurai, T.; Fujii, Y.; Fujishiro, K.; Aisaka, K.; Uwajima, T. Purification and characterization of an aldehyde oxidase from Pseudomonas sp. KY 4690 (2003), FEMS Microbiol. Lett., 229, 31-36.
Organisms: Pseudomonas sp., Pseudomonas sp. KY 469
Protein: KY 469 [Pseudomonas sp., Pseudomonas sp. KY 469]
Substrates and products: aldehyde + H2O + acceptor -> carboxylate + reduced acceptor [Pseudomonas sp.]

Andrade, S.L.; Brondino, C.D.; Feio, M.J.; Moura, I.; Moura, J.J. Aldehyde oxidoreductase activity in Desulfovibrio alaskensis NCIMB 13491. EPR assignment of the proximal [2Fe-2S] cluster to the Mo site (2000), Eur. J. Biochem., 267, 2054-2061.
Organisms: Oleidesulfovibrio alaskensis, Oleidesulfovibrio alaskensis NCIMB 1349, Oleidesulfovibrio alaskensis NCIMB 13491
Protein: NCIMB 1349; NCIMB 13491 [Oleidesulfovibrio alaskensis]; NCIMB 1349 [Oleidesulfovibrio alaskensis NCIMB 1349]; NCIMB 13491 [Oleidesulfovibrio alaskensis NCIMB 13491]
Substrates and products: aldehyde + H2O + acceptor -> carboxylate + reduced acceptor [Oleidesulfovibrio alaskensis, Oleidesulfovibrio alaskensis NCIMB 1349, Oleidesulfovibrio alaskensis NCIMB 13491]; benzaldehyde + H2O + 2,6-dichlorophenolindophenol -> benzoate + reduced 2,6-dichlorophenolindophenol [Oleidesulfovibrio alaskensis, Oleidesulfovibrio alaskensis NCIMB 1349, Oleidesulfovibrio alaskensis NCIMB 13491]
Metals and ions: Iron (contains Fe-S cluster, 3.6 iron atoms per monomer) [Oleidesulfovibrio alaskensis]; Molybdenum (contains molybdopterin cytosine dinucleotide cluster, 0.6 molybdenum atoms per monomer) [Oleidesulfovibrio alaskensis]
KM: 0.0067 mM for benzaldehyde [Oleidesulfovibrio alaskensis]
kcat: 0.96 s-1 for benzaldehyde [Oleidesulfovibrio alaskensis]
Specific activity: 0.58 µmol/min/mg [Oleidesulfovibrio alaskensis]
Subunits: dimer (2 * 96000, SDS-PAGE) [Oleidesulfovibrio alaskensis]
Molecular weight: 96000 Da (2 * 96000, SDS-PAGE) [Oleidesulfovibrio alaskensis]; 206000 Da (gel filtration) [Oleidesulfovibrio alaskensis]
Purification: DEAE-cellulose, Source-15, Superdex 200 [Oleidesulfovibrio alaskensis]
Names used: AOR [Oleidesulfovibrio alaskensis]

Bray, R.C.; Turner, N.A.; Le Gall, J.; Barata, B.A.S.; Moura, J.J.G. Information from EPR spectroscopy on the iron-sulfur centers of the iron-molybdenum protein (aldehyde oxidoreductase) of Desulfovibrio gigas (1991), Biochem. J., 280, 817-820.
Organisms: Megalodesulfovibrio gigas
Substrates and products: acetaldehyde + H2O + acceptor -> acetate + reduced acceptor (aldehyde oxidoreductase does not react with O2)
Metals and ions: Iron (two iron-sulfur centers of the [2Fe-2S] type); Molybdenum

Barata, B.A.; LeGall, J.; Moura, J.J. Aldehyde oxidoreductase activity in Desulfovibrio gigas: in vitro reconstitution of an electron-transfer chain from aldehydes to the production of molecular hydrogen (1993), Biochemistry, 32, 11559-11568.
Organisms: Megalodesulfovibrio gigas
Protein: NCIB 9332
Substrates and products: 3-pyridinecarboxaldehyde + H2O + 2,6-dichlorophenol-indophenol -> 3-pyridinecarboxylate + reduced 2,6-dichlorophenol-indophenol (159% of activity with acetaldehyde); acetaldehyde + H2O + 2,6-dichlorophenol-indophenol -> acetate + reduced 2,6-dichlorophenol-indophenol; benzaldehyde + 2 ferricyanide + H2O -> benzoate + 2 ferrocyanide + 2 H+ (156% of activity with 2,6-dichlorophenol-indophenol); benzaldehyde + H2O + 2,6-dichlorophenol-indophenol -> benzoate + reduced 2,6-dichlorophenol-indophenol; benzaldehyde + H2O + cytochrome c -> benzoate + reduced cytochrome c (from horse heart, 25% of activity with 2,6-dichlorophenol-indophenol); benzaldehyde + H2O + cytochrome c3 -> benzoate + reduced cytochrome c3 (from, Desulfovibrio gigas, 20% of activity with 2,6-dichlorophenol-indophenol); benzaldehyde + H2O + methylene blue -> benzoate + reduced methylene blue (156% of activity with 2,6-dichlorophenol-indophenol); furfuraldehyde + H2O + 2,6-dichlorophenol-indophenol -> furfurate + reduced 2,6-dichlorophenol-indophenol (27% of activity with acetaldehyde); propionaldehyde + H2O + 2,6-dichlorophenol-indophenol -> propionate + reduced 2,6-dichlorophenol-indophenol; salicylaldehyde + H2O + 2,6-dichlorophenol-indophenol -> salicylate + reduced 2,6-dichlorophenol-indophenol
Metals and ions: Iron (contains [2Fe-2S] cluster); Molybdenum (molybdenum reductase)
KM: 0.00025 mM for Salicylaldehyde (25°C, pH 7.6); 0.013 mM for acetaldehyde (25°C, pH 7.6); 0.015 mM for propionaldehyde (25°C, pH 7.6); 0.052 mM for benzaldehyde (25°C, pH 7.6)
kcat: 0.15 s-1 for Salicylaldehyde (25°C, pH 7.6); 0.44 s-1 for propionaldehyde (25°C, pH 7.6); 1.14 s-1 for acetaldehyde (25°C, pH 7.6); 1.43 s-1 for benzaldehyde (25°C, pH 7.6)
Specific activity: 1.17 µmol/min/mg
pH optimum: 7.8
Storage: -30°C, phosphate buffer, no loss of activity after thawing
Purification: DEAE-52, DEAE-Biogel, hydroxylapatite, HPLC

Caldeira, J.; Belle, V.; Asso, M.; Guigliarelli, B.; Moura, I.; Moura, J.J.; Bertrand, P. Analysis of the electron paramagnetic resonance properties of the [2Fe-2S]1+ centers in molybdenum enzymes of the xanthine oxidase family: assignment of signals I and II (2000), Biochemistry, 39, 2700-2707.
Organisms: Megalodesulfovibrio gigas
Substrates and products: acetaldehyde + H2O + electron acceptor -> acetate + reduced acceptor
Metals and ions: Iron (the cluster ligated by a ferredoxin-type motif is close to the protein surface, whereas that ligated by an unusual cysteine motif is in contact with the molybtopterin); Molybdenum (the cluster ligated by a ferredoxin-type motif is close to the protein surface, whereas that ligated by an unusual cysteine motif is in contact with the molybtopterin)

Romao, M.J.; Barata, B.A.; Archer, M.; Lobeck, K.; Moura, I.; Carrondo, M.A.; LeGall, J.; Lottspeich, F.; Huber, R.; Moura, J.J. Subunit composition, crystallization and preliminary crystallographic studies of the Desulfovibrio gigas aldehyde oxidoreductase containing molybdenum and [2Fe-2S] centers (1993), Eur. J. Biochem., 215, 729-732.
Organisms: Megalodesulfovibrio gigas
Protein: NCIB 9332
Substrates and products: acetaldehyde + H2O + electron acceptor -> acetate + reduced electron acceptor
Metals and ions: Iron ([Fe-2S] cluster); Molybdenum (bound to a pterin cofactor and [2Fe-2S] cluster)
Subunits: dimer (2 * 100000, SDS-PAGE)
Molecular weight: 100000 Da (2 * 100000, SDS-PAGE); 200000 Da (gel filtration)
Crystal structure: vapour-diffusion using sitting drops and a reservoir containing 100 mM Hepes, pH 7.5, 200 mM MgCl2 and 30% isopropanol, droplets are prepared by mixing 0.004 ml of a 13 mg/ml protein solution in 10 mM Tris, pH 7.6 with 0.002 ml reservoir solution, single crystals are obtained within 3-6 weeks at 4°C, crystals diffract to 3.0 A

Thoenes, U.; Flores, O.L.; Neves, a.; Devreese, B.; Van Beeumen, J.J.; Huber, R.; Romao, M.J.; LeGall, J.; Moura, J.J.G.; Roudrigues-Pousada, C. Molecular cloning and sequence analysis of the gene of the molybdenum-containing aldehyde oxido-reductase of Desulfovibrio gigas, the deduced amino acid sequence shows similarity to xanthine dehydrogenase (1994), Eur. J. Biochem., 220, 901-910.
Organisms: Megalodesulfovibrio gigas
Protein: NCIB 9332
Substrates and products: acetaldehyde + H2O + electron acceptor -> acetate + reduced acceptor
Metals and ions: Iron (two [2Fe-2S] center); Molybdenum (molybdenum iron-sulfur protein)
Names used: MOP molybdenum-containing protein

Correia dos Santos, M.M.; Sousa, P.M.; Goncalves, M.L.; Romao, M.J.; Moura, I.; Moura, J.J. Direct electrochemistry of the Desulfovibrio gigas aldehyde oxidoreductase (2004), Eur. J. Biochem., 271, 1329-1338.
Organisms: Megalodesulfovibrio gigas
Substrates and products: acetaldehyde + H2O + electron acceptor -> acetate + reduced electron acceptor (DgAOR probably reduces aldehydes to alcohols); benzaldehyde + H2O + electron acceptor -> benzoate + reduced electron acceptor
Metals and ions: Iron (DgAOR contains two spectroscopically distinguishable [2Fe-2S] centers); Molybdenum (redox center formed by a fivefold-co-ordinated Mo atom bound to two oxygen ligands, one sulfur and one molybdopterin cytosin dinucleotide)
Names used: DgAOR

Rebelo, J.M.; Dias, J.M.; Huber, R.; Moura, J.J.; Romao, M.J. Structure refinement of the aldehyde oxidoreductase from Desulfovibrio gigas (MOP) at 1.28 A (2001), J. Biol. Inorg. Chem., 6, 791-800.
Organisms: Megalodesulfovibrio gigas
Substrates and products: acetaldehyde + H2O + acceptor -> acetate + reduced acceptor
Metals and ions: Iron (contains two [2Fe-2S] clusters); Molybdenum (contains a molybdopterin cytosine dinucleotide)
Crystal structure: vapour diffusion on sitting drops using a mixture of purified protein in 10 mM Tris-HCl, pH 7.5, and a crystallization solution of 30% isopropanol as precipitant and 200 mM MgCl2 as additive in 200 mM HEPES, pH 7.6, growth of crystals at 4°C takes approx. 3 weeks, crystals diffract to 1.28 A
Purification: aerobic purification
Names used: MOP

Huber, R.; Hof, P.; Duarte, R.O.; Moura, J.J.; Moura, I.; Liu, M.Y.; LeGall, J.; Hille, R.; Archer, M.; Romao, M.J. A structure-based catalytic mechanism for the xanthine oxidase family of molybdenum enzymes (1996), Proc. Natl. Acad. Sci. USA, 93, 8846-8851.
Organisms: Megalodesulfovibrio gigas
Substrates and products: acetaldehyde + H2O + 2,6-dichlorophenolindophenol -> acetate + reduced 2,6-dichlorophenolindophenol
Metals and ions: Iron (contains two [2Fe-2S] cluster); Molybdenum (contains molybdopterin)
Crystal structure: crystal structure at 2.25 A resolution

Santos-Silva, T.; Ferroni, F.; Thapper, A.; Marangon, J.; Gonzalez, P.J.; Rizzi, A.C.; Moura, I.; Moura, J.J.; Romao, M.J.; Brondino, C.D. Kinetic, structural, and EPR studies reveal that aldehyde oxidoreductase from Desulfovibrio gigas does not need a sulfido ligand for catalysis and give evidence for a direct Mo-C interaction in a biological system (2009), J. Am. Chem. Soc., 131, 7990-7998.
Organisms: Megalodesulfovibrio gigas
Protein: mop (Q46509)
Substrates and products: benzaldehyde + H2O + 2,6-dichlorophenolindophenol -> benzoate + reduced 2,6-dichlorophenol-indophenol
Metals and ions: Molybdenum (contains molybdenum)
Inhibitors (-): arsenite (irreversible inhibitor, complete inhibition at 0.024 mM); cyanide (competitive reversible inhibitor, 30.9% inhibition at 50 mM); ethylene glycol (mixed-type reversible inhibitor, 21.9% inhibition at 1 mM); glycerol (competitive reversible inhibitor, 52% inhibition at 1 mM)
KM: 0.0097 mM for benzaldehyde (in 50 mM Tris-HCl buffer (pH 7.6), at 37°C)
kcat: 1.12 s-1 for benzaldehyde (in 50 mM Tris-HCl buffer (pH 7.6), at 37°C)
Crystal structure: sitting drop vapor diffusion method, using 30% (v/v) 2-propanol, 0.2 M magnesium chloride, and 0.2 M HEPES buffer (pH 7.6)
Names used: aldehyde oxidoreductase; AOR

Maia, L.B.; Moura, J.J. Nitrite reduction by xanthine oxidase family enzymes: a new class of nitrite reductases (2011), J. Biol. Inorg. Chem., 16, 443-460.
Organisms: Megalodesulfovibrio gigas
Natural substrates and products: the enzyme also catalyzes the nitrite reduction with nitric oxide formation in an enzyme-, aldehyde- and nitrite-concentration- dependent manner. The enzyme catalyzes the nitrite reduction to nitric oxide in the presence of an electron donor to the enzyme, substrate (aldehyde) or not (dithionite)
Substrates and products: benzaldehyde + H2O + oxidized 2,6-dichlorophenolindophenol -> benzoate + reduced 2,6-dichlorophenol-indophenol
Cofactors: the enzyme contains no FAD; [2Fe-2S]-center (the enzyme contains two [2Fe2S] centers)
Names used: AOR

Correia, H.D.; Marangon, J.; Brondino, C.D.; Moura, J.J.; Romao, M.J.; Gonzalez, P.J.; Santos-Silva, T. Aromatic aldehydes at the active site of aldehyde oxidoreductase from Desulfovibrio gigas: reactivity and molecular details of the enzyme-substrate and enzyme-product interaction (2015), J. Biol. Inorg. Chem., 20, 219-229.
Organisms: Megalodesulfovibrio gigas
Protein: mop (Q46509)
Substrates and products: 2,3-dihydroxybenzaldehyde + H2O + 2,6-dichlorophenol-indophenol -> 2,3-dihydroxybenzoate + reduced 2,6-dichlorophenol-indophenol; 2,5-dihydroxybenzaldehyde + H2O + 2,6-dichlorophenol-indophenol -> 2,5-dihydroxybenzoate + reduced 2,6-dichlorophenol-indophenol; 2-phenylacetaldehyde + H2O + 2,6-dichlorophenol-indophenol -> 2-phenylacetate + reduced 2,6-dichlorophenol-indophenol; 3-hydroxybenzaldehyde + H2O + 2,6-dichlorophenol-indophenol -> 3-hydroxybenzoate + reduced 2,6-dichlorophenol-indophenol; 3-phenylpropanal + H2O + 2,6-dichlorophenol-indophenol -> 3-phenylpropanoate + reduced 2,6-dichlorophenol-indophenol; benzaldehyde + H2O + 2,6-dichlorophenol-indophenol -> benzoate + reduced 2,6-dichlorophenol-indophenol; cinnamaldehyde + H2O + 2,6-dichlorophenol-indophenol -> cinnamate + reduced 2,6-dichlorophenol-indophenol; no substrates: hypoxanthine, xanthine, 1-methylxanthine, 3-methylxanthine, 1,3,7-trimethylxanthine, allopurinol, oxypurinol, isoquinoline, nicotinate, formamide; salicylaldehyde + H2O + 2,6-dichlorophenol-indophenol -> salicylate + reduced 2,6-dichlorophenol-indophenol
Inhibitors (-): 2-phenylacetaldehyde (substrate inhibition at high concentrations); 3-phenylpropanal (substrate inhibition at high concentrations, suicide substrate); benzaldehyde (substrate inhibition at high concentrations); cinnamaldehyde (substrate inhibition at high concentrations)
Ki: 0.6 mM for cinnamaldehyde (Kis value, pH 7.6, 35°C); 0.6 mM for 3-phenylpropanal (Kis value, pH 7.6, 35°C); 0.8 mM for benzaldehyde (Kis value, pH 7.6, 35°C); 4 mM for 2-phenylacetaldehyde (Kis value, pH 7.6, 35°C)
KM: 0.0016 mM for Salicylaldehyde (pH 7.6, 35°C); 0.008 mM for cinnamaldehyde (pH 7.6, 35°C); 0.025 mM for benzaldehyde (pH 7.6, 35°C); 0.029 mM for 3-phenylpropanal (pH 7.6, 35°C); 0.044 mM for 2,3-Dihydroxybenzaldehyde (pH 7.6, 35°C); 0.117 mM for 3-Hydroxybenzaldehyde (pH 7.6, 35°C); 0.27 mM for 2-phenylacetaldehyde (pH 7.6, 35°C); 3.457 mM for 2,5-dihydroxybenzaldehyde (pH 7.6, 35°C)
kcat: 0.44 s-1 for Salicylaldehyde (pH 7.6, 35°C); 0.58 s-1 for cinnamaldehyde (pH 7.6, 35°C); 0.87 s-1 for 2,3-Dihydroxybenzaldehyde (pH 7.6, 35°C); 2.1 s-1 for 3-phenylpropanal (pH 7.6, 35°C); 3.3 s-1 for 2,5-dihydroxybenzaldehyde (pH 7.6, 35°C); 3.6 s-1 for 3-Hydroxybenzaldehyde (pH 7.6, 35°C); 4.4 s-1 for 2-phenylacetaldehyde (pH 7.6, 35°C); 5.7 s-1 for benzaldehyde (pH 7.6, 35°C)
kcat/KM: 1 mM-1 s-1 for 2,5-dihydroxybenzaldehyde (pH 7.6, 35°C); 16 mM-1 s-1 for 2-phenylacetaldehyde (pH 7.6, 35°C); 20 mM-1 s-1 for 2,3-Dihydroxybenzaldehyde (pH 7.6, 35°C); 31 mM-1 s-1 for 3-Hydroxybenzaldehyde (pH 7.6, 35°C); 72 mM-1 s-1 for 3-phenylpropanal (pH 7.6, 35°C); 73 mM-1 s-1 for cinnamaldehyde (pH 7.6, 35°C); 228 mM-1 s-1 for benzaldehyde (pH 7.6, 35°C); 275 mM-1 s-1 for Salicylaldehyde (pH 7.6, 35°C)

Gomez, M.C.; Neuman, N.I.; Dalosto, S.D.; Gonzalez, P.J.; Moura, J.J.; Rizzi, A.C.; Brondino, C.D. Isotropic exchange interaction between Mo and the proximal FeS center in the xanthine oxidase family member aldehyde oxidoreductase from Desulfovibrio gigas on native and polyalcohol inhibited samples: an EPR and QM/MM study (2015), J. Biol. Inorg. Chem., 20, 233-242.
Organisms: Megalodesulfovibrio gigas
Protein: mop (Q46509)
Metals and ions: Molybdenum (EPR and QM/MM study. The intraenzyme electron transfer process mediated by the pyranopterin moiety is governed by a molybdenum ligand-based regulatory mechanism)

Marangon, J.; Correia, H.D.; Brondino, C.D.; Moura, J.J.; Romao, M.J.; Gonzalez, P.J.; Santos-Silva, T. Kinetic and structural studies of aldehyde oxidoreductase from Desulfovibrio gigas reveal a dithiolene-based chemistry for enzyme activation and inhibition by H(2)O(2) (2013), PLoS ONE, 8, e83234.
Organisms: Megalodesulfovibrio gigas
Protein: mop (Q46509)
Metals and ions: Molybdenum
Crystal structure: kinetic and X-ray crystallographic study, structures of inactive and activated enzyme. Activation/inactivation is governed by the oxidation state of the dithiolene moiety of the pyranopterin cofactor. Incubation with dithionite plus sulfide in the presence of dioxygen produces hydrogen peroxide not associated with the enzyme activation. The peroxide molecule coordinates to molybdenum in a ny2 fashion inhibiting the enzyme activity

Kozono, I.; Hibi, M.; Takeuchi, M.; Ogawa, J. Purification and characterization of molybdenum-containing aldehyde dehydrogenase that oxidizes benzyl maltol derivative from Pseudomonas nitroreducens SB32154 (2020), Biosci. Biotechnol. Biochem., 84, 2390-2400 .
Organisms: Pseudomonas nitroreducens
Protein: A0A5K7VLU0, A0A5K7VFT8 (A0A5K7VLU0 i.e. small subunit, A0A5K7VFT8 i.e. large subunit)
Substrates and products: 2-hydroxybenzaldehyde + H2O + phenyazine methosulfate -> 2-hydroxybenzylic acid + reduced phenyazine methosulfate; 2-nitrobenzaldehyde + H2O + phenyazine methosulfate -> 2-nitrobenzylic acid + reduced phenyazine methosulfate; 3-(benzyloxy)-4-oxo-4H-pyran-2-carbaldehyde + H2O + phenyazine methosulfate -> 3-(benzyloxy)-4-oxo-4H-pyran-2-carboxylic acid + reduced phenyazine methosulfate; 3-hydroxybenzaldehyde + H2O + phenyazine methosulfate -> 3-hydroxybenzylic acid + reduced phenyazine methosulfate; 3-nitrobenzaldehyde + H2O + phenyazine methosulfate -> 3-nitrobenzylic acid + reduced phenyazine methosulfate; 4-hydroxybenzaldehyde + H2O + phenyazine methosulfate -> 4-hydroxybenzylic acid + reduced phenyazine methosulfate; 4-nitrobenzaldehyde + H2O + phenyazine methosulfate -> 4-nitrobenzoic acid + reduced phenyazine methosulfate; benzaldehyde + H2O + phenyazine methosulfate -> benzylic acid + reduced phenyazine methosulfate; cinnamaldehyde + H2O + phenyazine methosulfate -> cinnamic acid + reduced phenyazine methosulfate; additional albeit significantly less effective acdeptors are dichlorophenolindophenol, methylene blue, ferricyanide
Cofactors: Fe-S center (the small subunits contains a [2Fe-2S]-center)
Metals and ions: Molybdenum
KM: 0.17 mM for 2-nitrobenzaldehyde (pH 6, 30°C); 0.22 mM for 3-Nitrobenzaldehyde (pH 6, 30°C); 0.35 mM for 4-nitrobenzaldehyde (pH 6, 30°C); 0.75 mM for 4-hydroxybenzaldehyde (pH 6, 30°C); 1 mM for 2-Hydroxybenzaldehyde (pH 6, 30°C); 1.1 mM for 3-Hydroxybenzaldehyde (pH 6, 30°C); 1.5 mM for cinnamaldehyde (pH 6, 30°C); 7 mM for benzaldehyde (pH 6, 30°C); 24 mM for 3-(benzyloxy)-4-oxo-4H-pyran-2-carbaldehyde (pH 6, 30°C)